cyhalothrin
Oryctolagus cuniculus, Comparative Toxicogenomics Database, MeSH C037304

Interactions in context:
- [Ascorbic Acid co-treated with thyme oil] inhibits the reaction [[chlorantranilipole co-treated with cyhalothrin] results in increased expression of AFP protein] (PMID 39788439)
- [chlorantranilipole co-treated with cyhalothrin] results in increased expression of AFP protein (PMID 39788439)
- [Ascorbic Acid co-treated with thyme oil] inhibits the reaction [[chlorantranilipole co-treated with cyhalothrin] results in decreased expression of ESR1 protein] (PMID 39788439)
- [chlorantranilipole co-treated with cyhalothrin] results in decreased expression of ESR1 protein (PMID 39788439)
- [Ascorbic Acid co-treated with thyme oil] inhibits the reaction [[chlorantranilipole co-treated with cyhalothrin] results in decreased expression of PGR protein] (PMID 39788439)
- [chlorantranilipole co-treated with cyhalothrin] results in decreased expression of PGR protein (PMID 39788439)

Effects on cell and tissue processes:
- [Ascorbic Acid co-treated with thyme oil] inhibits the reaction [[chlorantranilipole co-treated with cyhalothrin] results in increased positive regulation of extracellular matrix organization], in Ovary (PMID 39788439)
- [chlorantranilipole co-treated with cyhalothrin] results in increased positive regulation of extracellular matrix organization, in Ovary (PMID 39788439)
- [Ascorbic Acid co-treated with thyme oil] affects the reaction [[chlorantranilipole co-treated with cyhalothrin] affects regulation of ovarian follicle development], in Ovary, Ovarian Follicle (PMID 39788439)
- [chlorantranilipole co-treated with cyhalothrin] affects regulation of ovarian follicle development, in Ovary, Ovarian Follicle (PMID 39788439)
